a reduced [peroxiredoxin disulfide reductase] (cpd48918) in ModelSEED biochemistry

formula C10H15N4O4R4S2, charge 1; SMILES *[NH2+]C(CS)C(=O)NC(*)C(=O)NC(*)C(=O)NC(CS)C(*)=O

MetaCyc Red-Prx-Disulfide-Reductases

Formed in:
- NADH + H+ + an oxidized [peroxiredoxin disulfide reductase] <=> NAD + a reduced [peroxiredoxin disulfide reductase] (rxn57153)
Consumed in:
- a [2-Cys peroxiredoxin] with a disulfide bond + a reduced [peroxiredoxin disulfide reductase] <=> an oxidized [peroxiredoxin disulfide reductase] + a [2-Cys peroxiredoxin] with reduced L-cysteine residues (rxn58855)